MNXR190418: Beta-1,3-galactosyltransferase 5

Reaction: UDP + Galactosylgloboside (homo sapiens) = Globoside (homo sapiens) + UDP-alpha-D-galactose
Not balanced or not checked.
Compounds:
- UDP (MNXM1102128; chebi:58223), C9H11N2O12P2, charge -3, SMILES O=C1C=CN([C@@H]2O[C@H](COP(=O)([O-])OP(=O)([O-])[O-])[C@@H](O)[C@H]2O)C(=O)N1
- Galactosylgloboside (homo sapiens) (MNXM1104503; biggM:galgbside_hs), C51H89N2O28*, charge 0, SMILES [*]C(=O)N[C@@H](CO[C@@H]1O[C@H](CO)[C@@H](O[C@@H]2O[C@H](CO)[C@H](O[C@H]3O[C@H](CO)[C@H](O)[C@H](O[C@@H]4O[C@H](CO)[C@H](O)[C@H](O[C@@H]5O[C@H](CO)[C@H](O)[C@H](O)[C@H]5O)[C@H]4NC(C)=O)[C@H]3O)[C@H](O)[C@H]2O)[C@H](O)[C@H]1O)[C@H](O)/C=C/CCCCCCCCCCCCC
- Globoside (homo sapiens) (MNXM1104520; biggM:gbside_hs), C45H79N2O23*, charge 0, SMILES [*]C(=O)N[C@@H](CO[C@@H]1O[C@H](CO)[C@@H](O[C@@H]2O[C@H](CO)[C@H](O[C@H]3O[C@H](CO)[C@H](O)[C@H](O[C@@H]4O[C@H](CO)[C@H](O)[C@H](O)[C@H]4NC(C)=O)[C@H]3O)[C@H](O)[C@H]2O)[C@H](O)[C@H]1O)[C@H](O)/C=C/CCCCCCCCCCCCC
- UDP-alpha-D-galactose (MNXM1104754; chebi:66914), C15H22N2O17P2, charge -2, SMILES O=C1C=CN([C@@H]2O[C@H](COP(=O)([O-])OP(=O)([O-])O[C@H]3O[C@H](CO)[C@H](O)[C@H](O)[C@H]3O)[C@@H](O)[C@H]2O)C(=O)N1

The same reaction in each source database:
- BiGG B3GALT5g (Beta-1,3-galactosyltransferase 5): H+ + Galactosylgloboside (homo sapiens) + UDP C9H11N2O12P2 = UDPgalactose + Globoside (homo sapiens)
- BiGG HMR_0809 (HMR 0809): H+ + UDP C9H11N2O12P2 + Galactosylgloboside (homo sapiens) = UDPgalactose + Globoside (homo sapiens)
